A compound

Properties
* Formula: C15H20O2
* Exact mass: 232.1463
* Mol weight: 232.32

The compound described above: Isovelleral
KEGG compound C09692

Cross-references
* CAS: 37841-91-1
* PubChem: 11882
* KNApSAcK: C00003155
* NIKKAJI: J221.364H
